Relations of Homo sapiens MYOCD in Comparative Toxicogenomics Database, through Pathway Commons
Pathway Commons computed the links between genes from records about chemicals. Many just mean that two genes share a chemical or a treatment in the cited papers.

MYOCD has its expression controlled by NOG [PMID 27188386]; TGFB1.
MYOCD is affected by Aflatoxin B2 alpha [PMID 30157460]; Arsenic [PMID 25304211]; Arsenic Trioxide [PMID 26705709]; SB 203580 [PMID 21712382]; aflatoxin B1 [PMID 27153756]; benzo[a]pyrene [PMID 22178795, 22228805, 22316170, 27901495, 30157460, 32234424]; benzo[a]pyrene diol epoxide I [PMID 20382639]; bisphenol A [PMID 25181051, 27685785, 30816183, 31601247, 32528016, 34947998]; cadmium atom [PMID 35301059]; cisplatin [PMID 27392435]; crocidolite asbestos [PMID 18687144]; cyclosporin A [PMID 33631201]; dorsomorphin [PMID 27188386]; doxorubicin [PMID 29803840, 31307187]; entinostat [PMID 27188386]; fonofos [PMID 22847954]; formaldehyde [PMID 28937961]; geldanamycin [PMID 26705709]; nickel atom [PMID 24768652, 25583101]; nickel sulfate [PMID 22714537]; panobinostat [PMID 26272509, 27188386]; parathion [PMID 22847954]; phenylmercury acetate [PMID 26272509, 27188386]; progesterone [PMID 20864642]; sodium arsenite [PMID 34032870].
MYOCD is affected by sulforaphane [PMID 31838189]; sunitinib [PMID 31533062]; terbufos [PMID 22847954]; trichostatin A [PMID 24935251, 26705709]; triclosan [PMID 30510588]; valproic acid [PMID 23179753, 24383497, 24935251, 25979313, 26272509, 26705709 and 2 more].